Category: Brain Diseases
Organism: Homo sapiens
Source: DisGeNet, disease

Members (25):
ALB, APP, CDK5R1, CP, CTC1, CYP2A6, IFNB1, IFNG, KCNQ2, LAMC3, MAT1A, MPO, OGG1, OTC, RNASET2, SCO1, SLC1A1, SLC6A5, STAMBP, TGFB1, TH, TREX1, TSC1, TSC2, TYMS